Module M56.9: carbohydrate metabolic process
Escherichia coli str. K-12 substr. MG1655, Abasy Atlas

Enriched processes: carbohydrate metabolic process (GO:0005975, q = 4.0e-02); alpha-glucan catabolic process (GO:0030980, q = 6.2e-04); maltodextrin transport (GO:0042956, q = 1.7e-03); cellular oligosaccharide catabolic process (GO:0051692, q = 4.0e-02)
Method: natural decomposition of the regulatory network into locally independent modules

Genes:
- bidA
- lamB: LamB
- malK: maltose ABC transporter - ATP binding subunit
- malM: maltose regulon periplasmic protein
- malP: maltodextrin phosphorylase monomer
- malQ: amylomaltase/amylomaltase/amylomaltase
- malT: MalT transcriptional activator
- malZ: maltodextrin glucosidase
- mlc: Mlc DNA-binding transcriptional repressor
